A compound

Properties
- Formula: C10H8
- Exact mass: 128.0626
- Mol weight: 128.17

This compound is Azulene.
KEGG compound C13392

Comment
- Same as: D09768

Cross-references
- CAS: 275-51-4
- PubChem: 586134
- KNApSAcK: C00042269
- NIKKAJI: J39.308H
